Dpcd (MGI:MGI:1924407)
Organism: Mus musculus
Type: Gene Ontology causal activity model

Annotated activities:
- Dpcd acts causally upstream of or within spermatogenesis (occurs in germ cell of testis) [mutant phenotype: PMID 21746835]
- Dpcd acts causally upstream of or within epithelial cilium movement involved in extracellular fluid movement (occurs in 3rd ventricle) [mutant phenotype: PMID 21746835]
- Dpcd acts causally upstream of or within epithelial cilium movement involved in extracellular fluid movement (occurs in middle ear) [mutant phenotype: PMID 21746835]
- Dpcd acts causally upstream of or within left/right pattern formation [mutant phenotype: PMID 20080492]
- Dpcd acts causally upstream of or within epithelial cilium movement involved in extracellular fluid movement (occurs in respiratory tract epithelial cell; occurs in nasal mucus) [mutant phenotype: PMID 21746835]
- Dpcd acts causally upstream of or within ventricular system development (results in development of lateral ventricle) [mutant phenotype: PMID 21746835]
- Dpcd acts causally upstream of or within determination of left/right symmetry [mutant phenotype: PMID 21746835]
- Dpcd acts causally upstream of or within epithelial cilium movement involved in extracellular fluid movement (occurs in nasal cavity epithelium) [mutant phenotype: PMID 20080492]
- Dpcd acts causally upstream of or within flagellated sperm motility [mutant phenotype: PMID 20080492]
- Dpcd acts causally upstream of or within epithelial cilium movement involved in extracellular fluid movement (occurs in lateral ventricle) [mutant phenotype: PMID 21746835]
- Dpcd acts causally upstream of or within third ventricle development (results in development of 3rd ventricle) [mutant phenotype: PMID 20080492]
- Dpcd acts causally upstream of or within ventricular system development (results in development of 3rd ventricle) [mutant phenotype: PMID 21746835]
- Dpcd acts causally upstream of or within lateral ventricle development (results in development of lateral ventricle) [mutant phenotype: PMID 20080492]